Enzyme: 3-deoxy-alpha-D-manno-octulosonate 8-oxidase
EC 1.1.3.48
Class: Oxidoreductases > Acting on the CH-OH group of donors > With oxygen as acceptor
Systematic name: 3-deoxy-alpha-D-manno-octulopyranosonate:oxygen 8-oxidoreductase
Also called: kdnB (gene name)

## Reaction
  3-deoxy-alpha-D-manno-octulopyranosonate + O2 = 3,8-dideoxy-8-oxo-alpha-D-manno-octulosonate + H2O2

## Reactions in KEGG
  3-Deoxy-D-manno-octulosonate + Oxygen <=> 8-Dehydro-3-deoxy-D-manno-octulosonate + Hydrogen peroxide (R11394)

## Substrates
  3-deoxy-alpha-D-manno-octulopyranosonate; O2

## Products
  3,8-dideoxy-8-oxo-alpha-D-manno-octulosonate; H2O2

## Comment
  The enzyme, characterized from the bacterium Shewanella oneidensis, is involved in the formation of 8-amino-3,8-dideoxy-alpha-D-manno-octulosonate, an aminated form of Kdo found in lipopolysaccharides of members of the Shewanella genus. cf. EC 2.6.1.109, 8-amino-3,8-dideoxy-alpha-D-manno-octulosonate transaminase.

## Orthologs
  3-deoxy-alpha-D-manno-octulosonate 8-oxidase (kdnB, K19714)

## History
  EC 1.1.3.48 created 2015

## References
  Gattis SG et al. The origin of 8-amino-3,8-dideoxy-D-manno-octulosonic acid (Kdo8N) in the lipopolysaccharide of Shewanella oneidensis. J Biol Chem 288:9216-25 (2013) PMID:23413030
